Organism: Homo sapiens
Source: CORUM
Cell line: human U-937 and KG1 myeloid leukemia cells
Purification: anti tag coimmunoprecipitation; coimmunoprecipitation; electrophoretic mobility shift assay; fluorescence microscopy
Reference: PMID 10082572

Subunits (3):
- MEIS1 (Meis homeobox 1): Homeobox protein Meis1
- PBX3 (PBX homeobox 3): Pre-B-cell leukemia transcription factor 3
- HOXA9 (homeobox A9): Homeobox protein Hox-A9

Complex: HOXA9-MEIS1-PBX3 complex
MEIS1 is capable of forming a triple complex with HOXA9 and each of the three known PBX proteins in the absence of DNA (PMID:10082572).
Functions: DNA binding; nucleus; erythrocyte differentiation
Disease: Aberrant activation of the HOX, MEIS, and PBX homeodomain protein families is associated with leukemias, and retrovirally driven coexpression of HOXA9 and MEIS1 is sufficient to induce myeloid leukemia in mice (cited in PMID:10082572).
